mTOR pathway
Corticosteroid and calcineurin inhibitor sparing regimens in kidney transplantation. Frank Cortazar, et al. Nephrol Dial Transplant. 2013 Nov;28(11):2708-2716. PMC3811055, F2

(A) mTOR pathway. IL2 binds to CD25 located on the surface of activated T cells (Signal 3). Signal 3 activates the mTOR pathway, which promotes cellular proliferation via induction of the cell cycle. (B) Mechanism of action of mTORI. The mTOR inhibitors (sirolimus and everolimus) bind to FKBP12, forming a complex that binds to and inhibits mTOR. This results in decreased T-cell signaling and proliferation.

Candidate Homo sapiens genes, from OCR of the figure and alias matching: APC, CD86, CD80, CD28, IL2, MTOR
